Compound: Peptide tryptophan
KEGG compound C02732

Properties
  Formula: C12H11N3O2R2

Reactions
  Peptide tryptophan + Oxygen <=> Peptide formylkynurenine (R04032, EC 1.13.11.26)

Comment
  Generic compound in reaction hierarchy

Cross-references
  PubChem: 5693
